An enzyme

Reaction:
  ATP + a [protein]-L-tyrosine = ADP + a [protein]-L-tyrosine phosphate

Reactions in KEGG:
  ATP + Protein tyrosine <=> ADP + Protein tyrosine phosphate (R02584)

Substrates:
  ATP; [protein]-L-tyrosine

Products:
  ADP; [protein]-L-tyrosine phosphate

Name of this enzyme: receptor protein-tyrosine kinase
EC 2.7.10.1
Class: Transferases > Transferring phosphorus-containing groups > Protein-tyrosine kinases
Systematic name: ATP:[protein]-L-tyrosine O-phosphotransferase (receptor-type)
Also called: AATK; AATYK; AATYK2; AATYK3; ACH; ALK; anaplastic lymphoma kinase; ARK; ATP:protein-tyrosine O-phosphotransferase (ambiguous); AXL; Bek; Bfgfr; BRT; Bsk; C-FMS; CAK; CCK4; CD115; CD135; CDw135; Cek1; Cek10; Cek11; Cek2; Cek3; Cek5; Cek6; Cek7; CFD1; CKIT; CSF1R; DAlk; DDR1; DDR2; Dek; DKFZp434C1418; Drosophila Eph kinase; DRT; DTK; Ebk; ECK; EDDR1; Eek; EGFR; Ehk2; Ehk3; Elk; EPH; EPHA1; EPHA2; EPHA6; EPHA7; EPHA8; EPHB1; EPHB2; EPHB3; EPHB4; EphB5; ephrin-B3 receptor tyrosine kinase; EPHT; EPHT2; EPHT3; EPHX; ERBB; ERBB1; ERBB2; ERBB3; ERBB4; ERK; Eyk; FGFR1; FGFR2; FGFR3; FGFR4; FLG; FLK1; FLK2; FLT1; FLT2; FLT3; FLT4; FMS; Fv2; HBGFR; HEK11; HEK2; HEK3; HEK5; HEK6; HEP; HER2; HER3; HER4; HGFR; HSCR1; HTK; IGF1R; INSR; INSRR; insulin receptor protein-tyrosine kinase; IR; IRR; JTK12; JTK13; JTK14; JWS; K-SAM; KDR; KGFR; KIA0641; KIAA1079; KIAA1459; Kil; Kin15; Kin16; KIT; KLG; LTK; MCF3; Mdk1; Mdk2; Mdk5; MEhk1; MEN2A/B; Mep; MER; MERTK; MET; Mlk1; Mlk2; Mrk; MST1R; MTC1; MUSK; Myk1; N-SAM; NEP; NET; Neu; neurite outgrowth regulating kinase; NGL; NOK; nork; novel oncogene with kinase-domain; Nsk2; NTRK1; NTRK2; NTRK3; NTRK4; NTRKR1; NTRKR2; NTRKR3; Nuk; NYK; PCL; PDGFR; PDGFRA; PDGFRB; PHB6; protein-tyrosine kinase (ambiguous); protein tyrosine kinase (ambiguous); PTK; PTK3; PTK7; receptor protein tyrosine kinase; RET; RON; ROR1; ROR2; ROS1; RSE; RTK; RYK; SEA; Sek2; Sek3; Sek4; Sfr; SKY; STK (ambiguous); STK1; TEK; TIE; TIE1; TIE2; TIF; TKT; TRK; TRKA; TRKB; TRKC; TRKE; TYK1; TYRO10; Tyro11; TYRO3; Tyro5; Tyro6; TYRO7; UFO; VEGFR1; VEGFR2; VEGFR3; Vik; YK1; Yrk

Comment:
  The receptor protein-tyrosine kinases, which can be defined as having a transmembrane domain, are a large and diverse multigene family found only in Metazoans [1]. In the human genome, 58 receptor-type protein-tyrosine kinases have been identified and these are distributed into 20 subfamilies.

Orthologs:
  protein brassinosteroid insensitive 1 (BRI1, K13415): Arabidopsis BRI1
  anaplastic lymphoma kinase (ALK, CD246, K05119): human ALK
  platelet-derived growth factor receptor alpha (PDGFRA, CD140A, K04363): human PDGFRA
  somatic embryogenesis receptor kinase 4 (SERK4, BKK1, K13417): Arabidopsis SERK4
  receptor tyrosine kinase-like orphan receptor 1 (ROR1, NTRKR1, K05122): human ROR1
  fibroblast growth factor receptor 3 (FGFR3, CD333, K05094): human FGFR3
  Eph receptor A3 (EPHA3, HEK, K05104): human EPHA3
  neurotrophic tyrosine kinase receptor type 1 (NTRK1, TRKA, K03176): human NTRK1
  Eph receptor B6 (EPHB6, K05114): human EPHB6
  Eph receptor A8 (EPHA8, EEK, K05109): human EPHA8
  neurotrophic tyrosine kinase receptor type 2 (NTRK2, TRKB, K04360): human NTRK2
  muscle, skeletal, receptor tyrosine kinase (MUSK, K05129): human MUSK
  Eph receptor B4 (EPHB4, HTK, K05113): human EPHB4
  platelet-derived growth factor receptor beta (PDGFRB, CD140B, K05089): human PDGFRB
  receptor tyrosine-protein kinase erbB-3 (ERBB3, HER3, K05084): human ERBB3
  insulin receptor (INSR, CD220, K04527): human INSR
  brassinosteroid insensitive 1-associated receptor kinase 1 (BAK1, K13416): Arabidopsis BAK1
  discoidin domain receptor family member 2 (DDR2, TKT, K05125): human DDR2
  insulin receptor-related receptor (INSRR, K05086): human INSRR
  endothelial-specific receptor tyrosine kinase (TEK, TIE2, K05121): human TEK
  Eph receptor B2 (EPHB2, ERK, K05111): human EPHB2
  receptor tyrosine-protein kinase erbB-2 (ERBB2, HER2, K05083): human ERBB2
  EphA7 (EPHA7, EHK3, K05108): human EPHA7
  insulin-like growth factor 1 receptor (IGF1R, CD221, K05087): human IGF1R
  proto-oncogene tyrosine-protein kinase ROS (ROS1, K05088): human ROS1
  somatic embryogenesis receptor kinase 1 (SERK1, K13418): Arabidopsis SERK2, SERK1
  proto-oncogene tyrosine-protein kinase Met (MET, HGFR, K05099): human MET
  macrophage colony-stimulating factor 1 receptor (CSF1R, FMS, K05090): human CSF1R
  fibroblast growth factor receptor 1 (FGFR1, CD331, K04362): human FGFR1
  Eph receptor A4 (EPHA4, SEK, K05105): human EPHA4
  lemur tyrosine kinase 2 (LMTK2, K08898): human LMTK2
  receptor tyrosine-protein kinase erbB-4 (ERBB4, HER4, K05085): human ERBB4
  receptor protein-tyrosine kinase (K08252)
  kinase insert domain protein receptor (KDR, VEGFR2, K05098): human KDR
  Eph receptor A5 (EPHA5, EHK1, K05106): human EPHA5
  receptor tyrosine kinase-like orphan receptor 2 (ROR2, NTRKR2, K05123): human ROR2
  proto-oncogene tyrosine-protein kinase Kit (KIT, SCFR, K05091): human KIT
  leukocyte tyrosine kinase (LTK, K05118): human LTK
  lemur tyrosine kinase 1 (AATK, LMTK1, K17480): human LMTK1
  tyrosine-protein kinase receptor torso (TOR, K12378)
  Eph receptor A6 (EPHA6, EHK2, K05107): human EPHA6
  PTK7 protein tyrosine kinase 7 (PTK7, CCK4, K05127): human PTK7
  macrophage-stimulating 1 receptor (MST1R, RON, K05100): human MST1R
  fibroblast growth factor receptor 4 (FGFR4, CD334, K05095): human FGFR4
  Eph receptor B3 (EPHB3, HEK2, K05112): human EPHB3
  FMS-like tyrosine kinase 4 (FLT4, VEGFR3, K05097): human FLT4
  epidermal growth factor receptor (EGFR, ERBB1, K04361): human EGFR
  fibroblast growth factor receptor 2 (FGFR2, CD332, K05093): human FGFR2
  discoidin domain receptor family member 1 (DDR1, NEP, K05124): human DDR1
  Eph receptor A2 (EPHA2, ECK, K05103): human EPHA2
  fms-related tyrosine kinase 3 (FLT3, FLK2, K05092): human FLT3
  neurotrophic tyrosine kinase, receptor type 3 (NTRK3, TRKC, K05101): human NTRK3
  lemur tyrosine kinase 3 (LMTK3, K08899): human LMTK3
  RYK receptor-like tyrosine kinase (RYK, K05128): human RYK
  AXL receptor tyrosine kinase (AXL, UFO, K05115): human AXL
  tyrosine kinase receptor 1 (TIE1, K05120): human TIE1
  c-mer proto-oncogene tyrosine kinase (MERTK, MER, K05117): human MERTK
  proto-oncogene tyrosine-protein kinase Ret (RET, K05126): human RET
  Eph receptor A1 (EPHA1, EPH, K05102): human EPHA1
  TYRO3 protein tyrosine kinase 3 (TYRO3, RSE, K05116): human TYRO3
  Eph receptor A10 (EPHA10, K08897): human EPHA10
  FMS-like tyrosine kinase 1 (FLT1, VEGFR1, K05096): human FLT1
  Eph receptor B1 (EPHB1, ELK, K05110): human EPHB1

History:
  EC 2.7.10.1 created 1984 as EC 2.7.1.112, part transferred 2005 to EC 2.7.10.1

References:
  Robinson DR et al. The protein tyrosine kinase family of the human genome. Oncogene 19:5548-57 (2000) PMID:11114734
  Iwahara T et al. Molecular characterization of ALK, a receptor tyrosine kinase expressed specifically in the nervous system. Oncogene 14:439-49 (1997) PMID:9053841
  Loren CE et al. Identification and characterization of DAlk: a novel Drosophila melanogaster RTK which drives ERK activation in vivo. Genes Cells 6:531-44 (2001) PMID:11442633
